Organism: Homo sapiens

Regulation collected from pathway and interaction resources:
- AR (Androgen receptor) regulates transcription of [this gene product] [HTRIdb; PMID 20610535]

Intercellular roles and location: transmembrane

Target: SMIM29
Identifier: Q86T20
Protein name: Small integral membrane protein 29